A compound

Properties
Formula: C15H25NO5
Exact mass: 299.1733
Mol weight: 299.36

Classification
Phytochemical compounds > Alkaloids > Alkaloids derived from ornithine > Pyrrolizidine alkaloids

The compound described above: Indicine
KEGG compound C10326

Cross-references
CAS: 480-82-0
PubChem: 12512
ChEBI: 5897
KNApSAcK: C00002091
J-GLOBAL: J12.390K
